One subsystem of OptFlux repository model iJK849, a genome-scale metabolic model of an organism that the file does not name: 1 reaction.

1. aspartinase
   ATP C10H12N5O13P3 + asp → ADP C10H12N5O10P2 + aspphos  (cytosol)

Subsystem: lysine, homoserine